Organism: Methanococcus maripaludis (strain C6 / ATCC BAA-1332)

Sub-pathway: (R)-mevalonate from acetyl-CoA
Step 2 of 3: Hydroxymethylglutaryl-CoA synthase, gene MmarC6_1461, UniProt A9AAA1, EC 2.3.3.10
  acetoacetyl-CoA + acetyl-CoA + H2O => (3S)-3-hydroxy-3-methylglutaryl-CoA + CoA + H(+) [RHEA:10188]
  Function: Catalyzes the condensation of acetyl-CoA with acetoacetyl-CoA to form 3-hydroxy-3-methylglutaryl-CoA (HMG-CoA). Functions in the mevalonate (MVA) pathway leading to isopentenyl diphosphate (IPP), a key precursor for the biosynthesis of isoprenoid compounds that are building blocks of archaeal membrane lipids.
  Evidence for the pathway: by sequence model

Pathway: (R)-mevalonate biosynthesis (metabolic intermediate biosynthesis) in Methanococcus maripaludis (strain C6 / ATCC BAA-1332).
